SynGO synapse annotation of Rpl10
Organism: Mus musculus
Type: Gene Ontology causal activity model
Rationale: 11/5/2018 Pim rule: NAS_CPLX_2 rationale: Polyribosomes are present in dendritic spines (PMID:12165474, electron microscopy). The ribosome is the central holoenzyme in the process of "translation (GO:0006412)". RL10 is a generally accepted constituent of the ribosome that together with other ribosomal subunits contributes to the intrinsic activity of the ribosomal complex.. No functions of RL10 are known independent from the ribosomal complex. Inference to term "translation (GO:0006412)" occurs_in "postsynapse (GO:0098794:)" is trivial. C_ref CC: PMID:12165474 (dendritic spine head) P_inf CC: SynGO ID #631 P_inf CC additional: - Distler et al.(2014), PMID:25211037, Table S1, prep:synapse Complex membership: RL10 protein is a fixed member of the 60S ribosomal subunit complex. - Shown in crystal structure (PMID:28138070, see Fig.1, name: ul16) - GO annotations to "structural constituent of ribosome (GO:0003735)" (ISO and IEA). Experimental description: Briefly adult mouse brains (2-16 months, 20 animals, 10 g wet weight) were homogenized ... p. 915
Gene products: Rpl10

Annotated activities:
1. activity of Rpl10 [PMID 16452087]
   part of: translation at postsynapse [PMID 16452087]